MNXR184304: (S)-limonene 3-monooxygenase

Reaction: (4S)-limonene + Reduced flavin + O2 = (1S,6R)-isopiperitenol + Flavin + H2O
Not balanced or not checked.
Compounds:
- (4S)-limonene (MNXM1372148; chebi:15383), C10H16, charge 0, SMILES C=C(C)[C@@H]1CC=C(C)CC1
- Reduced flavin (MNXM728242; seedM:cpd21035), C12H11N4O2*, charge 0, SMILES [*]N1C2=CC(C)=C(C)C=C2NC2C(=O)NC(=O)N=C21
- O2 (MNXM735438; chebi:15379), O2, charge 0, SMILES O=O
- (1S,6R)-isopiperitenol (MNXM2038; chebi:15406), C10H16O, charge 0, SMILES C=C(C)[C@H]1CCC(C)=C[C@@H]1O
- Flavin (MNXM729101; seedM:cpd11630), C12H9N4O2*, charge 0, SMILES [*]N1C2=CC(C)=C(C)C=C2N=C2C(=O)NC(=O)N=C21
- H2O (WATER; mnx:WATER), H2O, charge 0, SMILES [H]O[H]
EC numbers: 1.14.14.99 ((S)-limonene 3-monooxygenase)

The same reaction in each source database:
- ModelSEED rxn41897: O2 + Limonene + Reduced flavin = H2O + H+ + (-)-trans-Isopiperitenol + Flavin
